Organism: Escherichia coli K-12

Components:
- nickel(2+) (CHEBI:49786), 1 copy
- tetra-mu3-sulfido-tetrairon (CHEBI:49883), 7 copies
- Mo(=O)-bis(molybdopterin guanine dinucleotide)(4-) (CHEBI:60539), 1 copy
- fdhF (Formate dehydrogenase H, UniProt P07658), 1 copy
- hycB (Formate hydrogenlyase subunit 2, UniProt P0AAK1), 1 copy
- hycC (Formate hydrogenlyase subunit 3, UniProt P16429)
- hycD (Formate hydrogenlyase subunit 4, UniProt P16430)
- hycE (Formate hydrogenlyase subunit 5, UniProt P16431), 1 copy
- hycF (Formate hydrogenlyase subunit 6, UniProt P16432)
- hycG (Formate hydrogenlyase subunit 7, UniProt P16433), 1 copy

EC: 1.17.1.9, 1.17.99.7
Rhea reactions: RHEA:15985, RHEA:27290
Evidence: physical interaction evidence used in manual assertion (ECO:0000353); intact:EBI-11425871
References: PMID 25157147

Complex: Formate hydrogenlyase-H/Hydrogenase-3 complex
Complex Portal accession: CPX-317
Also called: FDH-H complex; Hyd-3 complex; Hydrogenase 3 complex; Formate hydrogenlyase-H complex; Formate dehydrogenase-H complex; [NiFe] hydrogenase 3 complex; FHL complex

Role in the mixed-acid fermentation that takes place under anaerobic conditions, ultimately producing molecular hydrogen. Consists of two enzymatic activities: a formate dehydrogenase‐H (encoded by fdhF) for producing 2H+, 2 electrons and CO2 from formate and HycE for synthesizing molecular hydrogen (H2) from 2H+ and 2 electrons. HycE catalyzes production of H2 even at high partial pressures of H2.

Properties: hycC and hycD appear to be membrane embedded with the remaining 5 components forming a soluble core.

Gene Ontology: anaerobic respiration (GO:0009061); NAD+ binding (GO:0070403); anaerobic electron transport chain (GO:0019645); glucose catabolic process (GO:0006007); formate dehydrogenase (NAD+) activity (GO:0008863); formate oxidation (GO:0015944); formate dehydrogenase complex (GO:0009326)